Graphical representation of the possible mechanism by which the stat4 genetic polymorphism affects HCC
Stat4 rs7574865 polymorphism promotes the occurrence and progression of hepatocellular carcinoma via the Stat4/CYP2E1/FGL2 pathway. Caie Wang, et al. Cell Death Dis. 2022 Feb;13(2):130. PMC8826371, F7

STAT4 has dual roles during HCC (i) STAT4 directly promotes HepG2 cell proliferation, migration, and invasion, and affects apoptosis and cell cycle; (ii) Polymorphism rs7574865 participates the occurrence and progression of HCC by regulating the CYP2E1/FGL2 pathway.

Text mining of the figure suggests these Homo sapiens genes: STAT4, TG, FGL2, CYP2E1
Text mining of the figure suggests these Mus musculus genes: Stat4, Tg, Fgl2, Cyp2e1
